Cell type: Mestome sheath, fiber, and phloem, tissue not stated
Species: Oryza sativa
Database: GreenCells
Tissue: tissue not stated

Published markers (1):
- LOC_Os07g06620: YAB1; https://doi.org/10.1016/j.jgg.2021.06.014
